Pathway: L-isoleucine biosynthesis
Organism: Buchnera aphidicola subsp. Baizongia pistaciae (strain Bp)

Class: Amino-acid biosynthesis

Sub-pathway: L-isoleucine from 2-oxobutanoate
Step 1 of 4: Acetolactate synthase small subunit, gene ilvH (bbp_207), UniProt Q89AP8, EC 2.2.1.6
  2 pyruvate + H(+) = (2S)-2-acetolactate + CO2 [RHEA:25249]
Step 1 of 4: Acetolactate synthase large subunit, gene ilvI (bbp_208), UniProt Q89AP7, EC 2.2.1.6
  2 pyruvate + H(+) = (2S)-2-acetolactate + CO2 [RHEA:25249]
  Cofactors: Mg(2+), thiamine diphosphate
Step 2 of 4: Ketol-acid reductoisomerase (NADP(+)), gene ilvC (bbp_541), UniProt Q89A20, EC 1.1.1.86
  (2R)-2,3-dihydroxy-3-methylbutanoate + NADP(+) = (2S)-2-acetolactate + NADPH + H(+) [RHEA:22068]
  (2R,3R)-2,3-dihydroxy-3-methylpentanoate + NADP(+) = (S)-2-ethyl-2-hydroxy-3-oxobutanoate + NADPH + H(+) [RHEA:13493]
  Cofactors: Mg(2+)
  Evidence for the pathway: by sequence model
Step 3 of 4: Dihydroxy-acid dehydratase, gene ilvD (bbp_542), UniProt P59426, EC 4.2.1.9
  (2R)-2,3-dihydroxy-3-methylbutanoate => 3-methyl-2-oxobutanoate + H2O [RHEA:24809]
  (2R,3R)-2,3-dihydroxy-3-methylpentanoate => (S)-3-methyl-2-oxopentanoate + H2O [RHEA:27694]
  Cofactors: [2Fe-2S] cluster, Mg(2+)
  Evidence for the pathway: by sequence model
